# Slco1a1 (solute carrier organic anion transporter family, member 1a1)

Organism: Rattus norvegicus
Source: PhosphoSitePlus regulatory sites

Modified sites with a known effect (2):
- S634 phosphorylation: QFPGDIDsSATDHTE | function: molecular association, regulation; intracellular localization | protein binding: PDZK1 (induced) | note: plasma membrane distribution of SLCO1A1 requires interaction of its unphosphorylated form with PDZK1 | PMID 21183661
- S635 phosphorylation: FPGDIDSsATDHTEM | function: molecular association, regulation; intracellular localization | protein binding: PDZK1 (induced) | note: plasma membrane distribution of SLCO1A1 requires interaction of its unphosphorylated form with PDZK1 | PMID 21183661

Protein type: Membrane protein, integral; Transporter
UniProt: P46720
